MNXR190398: 3mgcoa transport

Reaction: 3-methyl-(2E)-glutaconyl-CoA (MNXM1364678) [side 1] = 3-methyl-(2E)-glutaconyl-CoA (MNXM1364678) [side 2]
Mass and charge balanced. Transport between compartments.

The same reaction in each source database:
- BiGG 3MGCOAtm (3mgcoa transport): 3-Methylglutaconyl-CoA [mitochondrion] = 3-Methylglutaconyl-CoA [cytosol]
- ModelSEED rxn32905 (TR_met1152_c_r): 3-Methylglutaconyl-CoA [inside] = 3-Methylglutaconyl-CoA [outside]
